Reaction: echinenone (MNXM3591) = 3-Hydroxyechinenone (MNXM734801)
Not balanced or not checked.

The same reaction in each source database:
- ModelSEED: Echinenone = 3-Hydroxyechinenone

Names: BETA-HYDROXYLASE 1 or BETA-CAROTENE HYDROXYLASE 2; R07562_c
EC numbers: 1.14.13.-
Source identifiers: ModelSEED rxn31724
MetaNetX MNXR180030
